zinc methionine
Gallus gallus, Comparative Toxicogenomics Database, MeSH C074508

Zinc methionine results in increased expression of mRNA:
- SI, SLC22A18, SLC5A1 (PMID 15936645)

Zinc methionine results in increased activity of protein:
- SI (PMID 15936645)
